Compound: Isorhapontin
KEGG compound C10266

## Properties
Formula: C21H24O9
Exact mass: 420.1420
Mol weight: 420.41

## Classification
Lipids > PK  Polyketides > PK13 Aromatic polyketides > PK1309 Diphenyl ethers, biphenyls, dibenzyls and stilbenes
Phytochemical compounds > Shikimate / acetate-malonate pathway derived compounds > Stilbenoids > Stilbenes

## Cross-references
CAS: 32727-29-0
PubChem: 12452
LIPIDMAPS: LMPK13090010
KNApSAcK: C00002887
NIKKAJI: J17.618D
